AKT(PKB)-TOR signaling ( Insulin receptor signaling (C. elegans) )
Source: INOH, through Pathway Commons. Organism: Homo sapiens.
Genes (0): 
Small molecules (2): 1-phosphatidyl-1D-myo-inositol 3,4,5-trisphosphate; 1-phosphatidyl-1D-myo-inositol 4,5-bisphosphate
Pathway Commons derived these pairs by rule from the database's reactions. Any PMIDs belong to those reactions, and may not test the pair. Where INOH names a whole class, such as kinases, every member is listed, tested or not.

Relations between its molecules:
1-phosphatidyl-1D-myo-inositol 3,4,5-trisphosphate is used to produce 1-phosphatidyl-1D-myo-inositol 4,5-bisphosphate [PMID 15653324, 15734146, 16307172, 16899554, 17364197, 17373657 and 6 more].